RUNX1: innate immunity interactions
Curated in InnateDB. Organism: Homo sapiens.

EP300 and RUNX1 physically associate with TP53 (physical association; RUNX1 DNA). coimmunoprecipitation, epithelial cell, colorectal cancer cell line, PMID 23148227
GATA3 physically associates with the RUNX1 gene (physical association; RUNX1 DNA). chromatin immunoprecipitation assay, T-helper 1 cell, peripheral blood, PMID 23232398
GATA3 physically associates with the RUNX1 gene (physical association; RUNX1 DNA). chromatin immunoprecipitation assay, T-helper 2 cell, peripheral blood, PMID 23232398
GATA3 physically associates with the RUNX3 gene (physical association; RUNX1 DNA). chromatin immunoprecipitation assay, T-helper 1 cell, peripheral blood, PMID 23232398
GATA3 physically associates with the RUNX3 gene (physical association; RUNX1 DNA). chromatin immunoprecipitation assay, T-helper 2 cell, peripheral blood, PMID 23232398
RUNX1 physically associates with BAX promoter (physical association; RUNX1 DNA, BAX DNA). chromatin immunoprecipitation assay, epithelial cell, colorectal cancer cell line, PMID 23148227
RUNX1 physically associates with CBFB (physical association; RUNX1 DNA). anti tag coimmunoprecipitation, epithelial cell, cervical cancer cell line, PMID 24522927
RUNX1 physically associates with CDKN1A promoter (physical association; RUNX1 DNA, CDKN1A DNA). chromatin immunoprecipitation assay, epithelial cell, colorectal cancer cell line, PMID 23148227
RUNX1 physically associates with IL2 promoter (physical association; RUNX1 DNA, IL2 DNA). chromatin immunoprecipitation assay, T cell, T-lymphocyte cell line, PMID 22253733
RUNX1 physically associates with KIR2DL4 (physical association; RUNX1 DNA, KIR2DL4 DNA). chromatin immunoprecipitation assay, mononuclear cell, peripheral blood, PMID 18945643
TBX21 (T-bet) physically associates with the RUNX1 gene (physical association; RUNX1 DNA). chromatin immunoprecipitation assay, T-helper 1 cell, peripheral blood, PMID 23232398